a 5'-end (N(7)-methyl 5'-triphosphoguanosine)-(purine-ribonucleoside) in mRNA (cpd42416) in ModelSEED biochemistry

Formed in:
- S-Adenosyl-L-methionine + a 5'-end (5'-triphosphoguanosine)-(purine-ribonucleoside) in mRNA <=> S-Adenosyl-homocysteine + a 5'-end (N(7)-methyl 5'-triphosphoguanosine)-(purine-ribonucleoside) in mRNA (rxn48672)
- H+ + a 5'-end diphospho-(purine-ribonucleoside) in mRNA + [nsP1 protein]-N(tele)-(N(7)-methylguanosine 5'-phospho)-L-histidine <=> a 5'-end (N(7)-methyl 5'-triphosphoguanosine)-(purine-ribonucleoside) in mRNA + [nsP1 protein]-L-histidine (rxn53767)
Consumed in:
- S-Adenosyl-L-methionine + a 5'-end (N(7)-methyl 5'-triphosphoguanosine)-(purine-ribonucleoside) in mRNA <=> S-Adenosyl-homocysteine + H+ + a 5'-end (N(7)-methyl 5'-triphosphoguanosine)-(2'-O-methyl-purine-ribonucleoside) in mRNA (rxn49290)
- H2O + a 5'-end (N(7)-methyl 5'-triphosphoguanosine)-(purine-ribonucleoside) in mRNA <=> 2 H+ + 7-Methylguanosine 5'-phosphate + a 5'-end diphospho-(purine-ribonucleoside) in mRNA (rxn50607)
- H2O + a 5'-end (N(7)-methyl 5'-triphosphoguanosine)-(purine-ribonucleoside) in mRNA <=> 2 H+ + 7-Methylguanosine 5'-diphosphate + a 5'-end phospho (purine-ribonucleoside) in mRNA (rxn50639)
- S-Adenosyl-L-methionine + a 5'-end (N(7)-methyl 5'-triphosphoguanosine)-(purine-ribonucleoside) in mRNA <=> S-Adenosyl-homocysteine + H+ + a 5'-end (N(2),N(7)-dimethyl 5'-triphosphoguanosine)-(purine-ribonucleoside) in mRNA (rxn53646)